Possible Homo sapiens genes, matched automatically to the figure's text: PHGDH, ATP8A2, WDTC1, THRB, TCF23, PLP1, PTHLH, PRDX5, PDXP

Caption: Serendipitous pathway 1 converts 3PHP, an intermediate in the serine biosynthesis pathway, to 4PHT, an intermediate in the PLP synthesis pathway.
Paper: Three serendipitous pathways in E. coli can bypass a block in pyridoxal-5′-phosphate synthesis. Juhan Kim, et al. Mol Syst Biol. 2010;6:436-436. PMC3010111, F3
Pathway figure: Serendipitous pathway 1 converts 3PHP, an intermediate in the serine biosynthesis pathway, to 4PHT, an intermediate in the PLP synthesis pathway
